MNXR138961: 2-hydroxyethylenedicarboxylate carboxy-lyase (pyruvate-forming)

Reaction: CO2 + pyruvate = enol-oxaloacetate + H(+)
Mass and charge balanced.
Compounds:
- CO2 (MNXM13; chebi:16526), CO2, charge 0, SMILES O=C=O
- pyruvate (MNXM23; chebi:15361), C3H3O3, charge -1, SMILES CC(=O)C(=O)[O-]
- enol-oxaloacetate (MNXM163366; chebi:17479), C4H2O5, charge -2, SMILES O=C([O-])/C=C(\O)C(=O)[O-]
- H(+) (MNXM1; mnx:PROTON), H, charge 1, SMILES [H+]
EC numbers: 4.1.1.-

The same reaction in each source database:
- BiGG L24DC: Enol-oxaloacetate = CO2 CO2 + Pyruvate
- KEGG R00219 (2-hydroxyethylenedicarboxylate carboxy-lyase (pyruvate-forming)): Pyruvate + CO2 <=> 2-Hydroxyethylenedicarboxylate
- MetaCyc RXN-21383: enol-oxaloacetate + H+ => pyruvate + CO2
- ModelSEED rxn00164 (2-Hydroxyethylenedicarboxylate carboxy-lyase (pyruvate-forming); R00219): CO2 + Pyruvate = H+ + enol-Oxaloacetate
